Benzfetamine hydrochloride
KEGG drug D07515
Also called: Benzphetamine hydrochloride; Didrex (TN)

## Properties
  Formula: C17H21N. HCl
  Exact mass: 275.1441
  Mol weight: 275.81

## Efficacy
  Appetite suppressant

## Targets
  SLC18A2 (VMAT2)
  SLC6A2 (NAT1)
  SLC6A3 (DAT1)

## Pathways of the targets
  Synaptic vesicle cycle (hsa04721)
  Serotonergic synapse (hsa04726)
  Dopaminergic synapse (hsa04728)

## Class
  Gastrointestinal agent
  DG01705  Anoretic
  DG01704  Phenethylamine anorexic

## Classification
  USP drug classification > Anti-Obesity Agents > Benzphetamine
  Drug groups > Gastrointestinal agent > DG01705  Anoretic > DG01704  Phenethylamine anorexic > DG01755  Benzfetamine
  Target-based classification of drugs > Transporters > Solute carrier family > SLC6 > SLC6A2 (NAT1)
  Target-based classification of drugs > Transporters > Solute carrier family > SLC6 > SLC6A3 (DAT1)
  Target-based classification of drugs > Transporters > Solute carrier family > SLC18 > SLC18A2 (VMAT2)

## Comment
  Chemical structure group: DG01755
  Product (DG01755): D07515<US>

## Cross-references
  CAS: 5411-22-3
  PubChem: 51091838
  LigandBox: D07515
  NIKKAJI: J402.607A
